Organism: Homo sapiens
Source: CollecTRI
Content: signed transcription factor to target gene interactions collected from curated and text-mined resources

Activated targets (3):
- CDH5 (cadherin 5): ExTRI, NTNU curated; PMID 22492353
- DLL4 (delta like canonical Notch ligand 4): NTNU curated; PMID 23818617
- FGF3 (fibroblast growth factor 3): ExTRI, NTNU curated, TFactS; PMID 15082719

Targets with no sign in the literature, counted as activated by default (3):
- GATA6 (GATA binding protein 6): ExTRI, NTNU curated; PMID 15542856
- GATA4 (GATA binding protein 4): ExTRI, NTNU curated; PMID 15542856
- LAMA1 (laminin subunit alpha 1): ExTRI, GEREDB, NTNU curated; PMID 15220343

Transcription factor: SOX7 (SRY-box transcription factor 7)
